IMMT: pathway-derived functional interactions
Reactome functional interaction network. Organism: Homo sapiens.

- IMMT is functionally linked, without direction, to [same complex, shared input] APOO, APOOL, CHCHD3, CHCHD6, DNAJC11, HSPA9, MICOS10, MICOS13, MTX1, MTX2, SAMM50, TMEM11.